EC 2.7.2.11, glutamate 5-kinase (SABIO-RK enzyme)
Other names: ATP:L-glutamate 5-phosphotransferase; ATP-L-glutamate 5-phosphotransferase; ATP:gamma-L-glutamate phosphotransferase; gamma-glutamate kinase; gamma-glutamyl kinase; glutamate kinase
Class: Transferases > Transferring phosphorous-containing groups > Phosphotransferases with a carboxyl group as acceptor

Reactions measured:
- ATP + L-Glutamate <-> ADP + L-Glutamyl 5-phosphate